Pathway: protein sumoylation
Organism: Xenopus laevis (African clawed frog)

Class: Protein modification

Member: E3 SUMO-protein ligase NSE2, gene nsmce2, UniProt Q7ZXH2, EC 2.3.2.-
  Location: Nucleus. Chromosome, telomere
  Function: E3 SUMO-protein ligase component of the SMC5-SMC6 complex, a complex involved in repair of DNA double-strand breaks by homologous recombination. Is not be required for the stability of the complex. The complex may promote sister chromatid homologous recombination by recruiting the SMC1-SMC3 cohesin complex to double-strand breaks. The complex is required for telomere maintenance via recombination and mediates sumoylation of shelterin complex (telosome) components. Required for recruitment of telomeres to PML nuclear bodies. SUMO protein-ligase activity is required for the prevention of DNA damage-induced apoptosis by facilitating DNA repair. Required for sister chromatid cohesion during prometaphase and mitotic progression (By similarity).
  Evidence for the pathway: by similarity
Member: SUMO-activating enzyme subunit 1, gene sae1, UniProt Q8JGT5
  Location: Nucleus
  Function: The heterodimer acts as an E1 ligase for sumo1, sumo2, and sumo3. It mediates ATP-dependent activation of sumo proteins followed by formation of a thioester bond between a sumo protein and a conserved active site cysteine residue on uba2/sae2 (By similarity).
Member: SUMO-activating enzyme subunit 2-A, gene uba2-a, UniProt Q642Q1, EC 2.3.2.-
  Location: Nucleus
  Function: The heterodimer acts as an E1 ligase for sumo1, sumo2, and sumo3. It mediates ATP-dependent activation of sumo proteins followed by formation of a thioester bond between a sumo protein and a conserved active site cysteine residue on uba2/sae2 (By similarity).
Member: SUMO-activating enzyme subunit 2-B, gene uba2-b, UniProt Q7ZY60, EC 2.3.2.-
  Location: Nucleus
  Function: The heterodimer acts as an E1 ligase for sumo1, sumo2, and sumo3. It mediates ATP-dependent activation of sumo proteins followed by formation of a thioester bond between a sumo protein and a conserved active site cysteine residue on uba2/sae2 (By similarity).
Member: SUMO-conjugating enzyme UBC9, gene ube2i, UniProt P63282, EC 2.3.2.-
  Location: Nucleus
  Function: Accepts the ubiquitin-like proteins sumo1, sumo2 and sumo3 from the uble1a-uble1b E1 complex and catalyzes their covalent attachment to other proteins with the help of an E3 ligase such as ranbp2 or cbx4. Essential for nuclear architecture and chromosome segregation.
